Curated chemical-gene interactions, Comparative Toxicogenomics Database
Organism: Danio rerio

Effects on cell and tissue processes:
- the compound results in increased fin regeneration, in Animal Fins (PMID 29302341)
- the compound results in increased positive regulation of cardiac muscle tissue regeneration, in Heart (PMID 29302341)

Compound: 3-N-1(spermine)-7, 24-dihydroxy-5-cholestane 24-sulfate (MeSH C441128)
